wnt10a (ZFIN:ZDB-GENE-990415-278)
GO-CAM causal activity model. Organism: Danio rerio.

Annotated activities:
- wnt10a acts causally upstream of or within odontogenesis [PMID 29178643]